Coronary Arteriosclerosis
Organism: Homo sapiens
Source: DisGeNet, disease

Members (63):
- ABCG5, ABCG8, ABO, ACE, ADAMTS7, ADTRP, ANGPTL4, ANKS1A, APCS, APOA1, APOA5, APOC3, ATP2B1, CCL2, CD40LG, CDKN2B, CRP, CXCL12, DDAH2, EPO, ESR1, ESR2, GDF15, GNB3, GUCY1A1, HECTD4, HHIPL1, HMOX1, IRAK1, IRS1, JCAD, KL, LDLR, LIPA, LMOD1, LPA, LTA, MIA3, MMP3, MRAS, MRPS6, NAT2, NOS3, NPPB, PAPPA, PCSK9, PDGFD, PECAM1, PHACTR1, PLPP3
- PON1, PROCR, PTGS2, SH2B3, SORT1, TCF21, TERT, TLR4, TRAF6, TRIB1, VEGFA, WDR12, ZC3HC1